Genome polyprotein (UniProt P33478, HMDBP14268)

Organism: Dengue virus 1 Singapore/S275/1990
EC: 3.4.21.91, 3.6.1.15, 3.6.4.13, 2.1.1.56, 2.1.1.57, 2.7.7.48
Specific function: Plays a role in virus budding by binding to the cell membrane and gathering the viral RNA into a nucleocapsid that forms the core of a mature virus particle. During virus entry, may induce genome penetration into the host cytoplasm after hemifusion induced by the surface proteins. Can migrate to the cell nucleus where it modulates host functions. Overcomes the anti-viral effects of host EXOC1 by sequestering and degrading the latter through the proteasome degradation pathway.Inhibits RNA silencing by interfering with host Dicer.Prevents premature fusion activity of envelope proteins in trans-Golgi by binding to envelope protein E at pH6.0. After virion release in extracellular space, gets dissociated from E dimers.Acts as a chaperone for envelope protein E during intracellular virion assembly by masking and inactivating envelope protein E fusion peptide. prM is the only viral peptide matured by host furin in the trans-Golgi network probably to avoid catastrophic activation of the viral fusion activity in acidic Golgi compartment prior to virion release. prM-E cleavage is inefficient, and many virions are only partially matured. These uncleaved prM would play a role in immune evasion.May play a role in virus budding. Exerts cytotoxic effects by activating a mitochondrial apoptotic pathway through M ectodomain. May display a viroporin activity.Binds to host cell surface receptor and mediates fusion between viral and cellular membranes. Envelope protein is synthesized in the endoplasmic reticulum in the form of heterodimer with protein prM. They play a role in virion budding in the ER, and the newly formed immature particle is covered with 60 spikes composed of heterodimer between precursor prM and envelope protein E. The virion is transported to the Golgi apparatus where the low pH causes dissociation of PrM-E heterodimers and formation of E homodimers. prM-E cleavage is inefficient, and many virions are only partially matured. These uncleaved prM would play a role in immune evasion.Involved in immune evasion, pathogenesis and viral replication. Once cleaved off the polyprotein, is targeted to three destinations: the viral replication cycle, the plasma membrane and the extracellular compartment. Essential for viral replication. Required for formation of the replication complex and recruitment of other non-structural proteins to the ER-derived membrane structures. Excreted as a hexameric lipoparticle that plays a role against host immune response. Antagonizing the complement function. Binds to the host macrophages and dendritic cells. Inhibits signal transduction originating from Toll-like receptor 3 (TLR3).Disrupts the host endothelial glycocalyx layer of host pulmonary microvascular endothelial cells, inducing degradation of sialic acid and shedding of heparan sulfate proteoglycans. NS1 induces expression of sialidases, heparanase, and activates cathepsin L, which activates heparanase via enzymatic cleavage. These effects are probably linked to the endothelial hyperpermeability observed in severe dengue disease.Component of the viral RNA replication complex that functions in virion assembly and antagonizes the host immune response.Required cofactor for the serine protease function of NS3. May have membrane-destabilizing activity and form viroporins (By similarity).Displays three enzymatic activities: serine protease, NTPase and RNA c. NS3 serine protease, in association with NS2B, performs its autocleavage and cleaves the polyprotein at dibasic sites in the cytoplasm: C-prM, NS2A-NS2B, NS2B-NS3, NS3-NS4A, NS4A-2K and NS4B-NS5. NS3 RNA helicase binds RNA and unwinds dsRNA in the 3' to 5' direction.Regulates the ATPase activity of the NS3 helicase activity. NS4A allows NS3 helicase to conserve energy during unwinding. Plays a role in the inhibition of the host innate immune response. Interacts with host MAVS and thereby prevents the interaction between DDX58 and MAVS. In turn, IFN-beta production is impaired. Interacts with host AUP1 which mediates induction of lipophagy in host cells and facilitates production of virus progeny particles (By similarity).Functions as a signal peptide for NS4B and is required for the interferon antagonism activity of the latter.Induces the formation of ER-derived membrane vesicles where the viral replication takes place. Inhibits interferon (IFN)-induced host STAT1 phosphorylation and nuclear translocation, thereby preventing the establishment of cellular antiviral state by blocking the IFN-alpha/beta pathway.Replicates the viral (+) and (-) RNA genome, and performs the capping of genomes in the cytoplasm. NS5 methylates viral RNA cap at guanine N-7 and ribose 2'-O positions. Besides its role in RNA genome replication, also prevents the establishment of cellular antiviral state by blocking the interferon-alpha/beta (IFN-alpha/beta) signaling pathway. Inhibits host TYK2 and STAT2 phosphorylation, thereby preventing activation of JAK-STAT signaling pathway.
Domains: FtsJ (PF01728), Flavi_DEAD (PF07652), Flavi_capsid (PF01003), Flavi_glycop_C (PF02832), Flavi_glycoprot (PF00869), Flavi_M (PF01004), Flavi_NS1 (PF00948), Flavi_NS2A (PF01005), Flavi_NS2B (PF01002), Flavi_NS4A (PF01350), Flavi_NS4B (PF01349), Flavi_NS5 (PF00972), Flavi_propep (PF01570), Peptidase_S7 (PF00949)

Gene Ontology
Biological process: suppression by virus of host type I interferon-mediated signaling pathway; fusion of virus membrane with host endosome membrane; clathrin-dependent endocytosis of virus by host cell; induction by virus of host autophagy; pore formation by virus in membrane of host cell; suppression by virus of host MAVS activity; suppression by virus of host STAT2 activity; suppression by virus of host TYK2 activity; virion attachment to host cell; protein oligomerization; viral RNA genome replication
Cellular component: host cell nucleus; host cell endoplasmic reticulum membrane; integral to membrane; virion membrane; viral capsid; host cell mitochondrion; viral envelope; host cell perinuclear region of cytoplasm; integral to membrane of host cell; extracellular region
Molecular function: ion channel activity; serine-type endopeptidase activity; RNA-directed RNA polymerase activity; structural molecule activity; mRNA (nucleoside-2'-O-)-methyltransferase activity; mRNA (guanine-N7-)-methyltransferase activity; protein dimerization activity; nucleoside-triphosphatase activity; double-stranded RNA binding; RNA helicase activity; ATP binding; metal ion binding

References
PMID 1585663